2-(4Z,7Z,10Z,13Z,16Z,19Z-docosahexaenoyl)-sn-glycero-3-phosphocholine (cpd40681) in ModelSEED biochemistry

formula C30H50NO7P, charge 0; SMILES CC/C=C\C/C=C\C/C=C\C/C=C\C/C=C\C/C=C\CCC(=O)O[C@H](CO)COP(=O)([O-])OCC[N+](C)(C)C; InChIKey FTLVGMFFHDRYDI-APPDJCNMSA-N

Synonyms: (2R)-2-[(4Z,7Z,10Z,13Z,16Z,19Z)-docosa-4,7,10,13,16,19-hexaenoyloxy]-3-hydroxypropyl 2-(trimethylazaniumyl)ethyl phosphate; 2-docosahexaenoyllysophosphatidylcholine; LPC[0:0/22:6(omega-3)]

ChEBI 76085

Formed in:
- N-(acetyl)-sphing-4-enine + 1-hexadecanoyl-2-(4Z,7Z,10Z,13Z,16Z,19Z-docosahexaenoyl)-sn-glycero-3-phosphocholine <=> 1-hexadecanoyl-N-(acetyl)-sphing-4-enine + 2-(4Z,7Z,10Z,13Z,16Z,19Z-docosahexaenoyl)-sn-glycero-3-phosphocholine (rxn50884)
- H2O + 1-hexadecanoyl-2-(4Z,7Z,10Z,13Z,16Z,19Z-docosahexaenoyl)-sn-glycero-3-phosphocholine => H+ + Palmitate + 2-(4Z,7Z,10Z,13Z,16Z,19Z-docosahexaenoyl)-sn-glycero-3-phosphocholine (rxn51308)
- H2O + 1-tetradecanoyl-2-(4Z,7Z,10Z,13Z,16Z,19Z-docosahexaenoyl)-sn-glycero-3-phosphocholine => H+ + Myristic acid + 2-(4Z,7Z,10Z,13Z,16Z,19Z-docosahexaenoyl)-sn-glycero-3-phosphocholine (rxn53694)